A KEGG ortholog group

Reactions catalysed
Citronellate + CoA + ATP <=> Citronellyl-CoA + AMP + Diphosphate (R08088)

Pathways
Pinene, camphor and geraniol degradation (map00907)
Microbial metabolism in diverse environments (map01120)

Functional classification
KEGG Orthology (KO) > Brite Hierarchies > Protein families: metabolism > Lipid biosynthesis proteins
Lipid biosynthesis proteins > Acyl-CoA ligase > Short/medium chain acyl-CoA ligase

This ortholog is citronellyl-CoA synthetase.
KEGG ortholog K13776
Symbol: atuH
EC: 6.2.1.-

Genes in model organisms
Pseudomonas aeruginosa PAO1: atuH

Cross-references
COG: COG0318
GO: 0034823

References
Forster-Fromme K et al. Identification of genes and proteins necessary for catabolism of acyclic terpenes and leucine/isovalerate in Pseudomonas aeruginosa. Appl Environ Microbiol 72:4819-28 (2006) doi:10.1128/AEM.00853-06
